Organism: Chenopodium album (Fat hen)

Member: Chlorophyllase type 0, gene CACLH, UniProt Q9LE89, EC 3.1.1.14
  a chlorophyll + H2O => a chlorophyllide + phytol + H(+) [RHEA:19605] PMID:12552153
  chlorophyll a + H2O => phytol + chlorophyllide a + H(+) [RHEA:38011] PMID:10611389
  Regulation: Inhibited by diisopropyl fluorophosphate (DFP), phenylmethanesulfonyl fluoride (PMSF) or p-chloromercuribenzoic acid (PCMB), but not by N-ethylmaleimide (NEM) or iodoacetamide.
  Function: Catalyzes the hydrolysis of ester bond in chlorophyll to yield chlorophyllide and phytol.
Member: Chlorophyllase type 1, UniProt P59677, EC 3.1.1.14
  a chlorophyll + H2O = a chlorophyllide + phytol + H(+) [RHEA:19605]
Member: Chlorophyllase type 2, UniProt P59678, EC 3.1.1.14
  a chlorophyll + H2O = a chlorophyllide + phytol + H(+) [RHEA:19605]

Pathway: chlorophyll degradation (porphyrin-containing compound metabolism) in Chenopodium album (Fat hen).
